One subsystem of iIS312_Amastigote, a genome-scale metabolic model of Trypanosoma cruzi Dm28c: 10 reactions and 12 genes.

reaction | equation | compartment | EC | gene rule | PMID
Fumarase  mitochondrial | Fumarate + H2O -> L-Malate | mitochondria | 4.2.1.2 | TCDM_06503 | - Closed in the default model.
Malate dehydrogenase  mitochondrial | L-Malate + NAD+ <-> H+ + NADH + Oxaloacetate | mitochondria | 1.1.1.37, 1.1.1.299 | TCDM_04024 | -
Citrate synthase | Acetyl-CoA + H2O + Oxaloacetate -> Citrate + CoA + H+ | mitochondria | 2.3.3.16, 2.3.3.1, 2.3.3.3 | TCDM_02367 | -
Aconitate hydratase | Citrate <-> Isocitrate | mitochondria | 4.2.1.3 | TCDM_02343 | -
Isocitrate dehydrogenase  NADP | Isocitrate + NADP+ -> 2-Oxoglutarate + CO2 + NADPH | mitochondria | 1.1.1.42 | TCDM_07659 | - Closed in the default model.
Oxoglutarate dehydrogenase  lipoamide | 2-Oxoglutarate + H+ + Lipoamide C8H15NOS2 -> CO2 + S Succinyldihydrolipoamide C12H20NO4S2 | mitochondria | 1.2.4.2 | TCDM_02290 and TCDM_07647 | - Closed in the default model.
Oxoglutarate dehydrogenase  dihydrolipoamide S succinyltransferase | CoA + S Succinyldihydrolipoamide C12H20NO4S2 -> Dihydrolipoamide C8H17NOS2 + Succinyl-CoA | mitochondria | 2.3.1.61 | TCDM_06392 | - Closed in the default model.
Succinate  CoA ligase  ADP forming | ATP C10H12N5O13P3 + CoA + Succinate <-> ADP C10H12N5O10P2 + Phosphate + Succinyl-CoA | mitochondria | 6.2.1.5 | TCDM_08325 | -
Fumaratereductase,nad,mitochondrion | Fumarate + H+ + NADH -> NAD+ + Succinate | mitochondria | - | TCDM_03631 or TCDM_07892 | -
Succinate dehydrogenase | FAD + Succinate <-> FADH2 + Fumarate | mitochondria | 1.3.5.1 | TCDM_06962 | -

Genes: TCDM_06503, TCDM_03631, TCDM_07892, TCDM_07659, TCDM_06962, TCDM_04024, TCDM_02343, TCDM_02290, TCDM_07647, TCDM_02367, TCDM_06392, TCDM_08325

Subsystem: Citric Acid Cycle